Dexamethasone (part 4 of 23)
Mus musculus, Comparative Toxicogenomics Database, MeSH D003907

- boric acid inhibits the reaction [[Dexamethasone co-treated with 1-Methyl-3-isobutylxanthine co-treated with INS protein] results in increased expression of CEBPA mRNA] (PMID 28285642)
- boric acid inhibits the reaction [[Dexamethasone co-treated with 1-Methyl-3-isobutylxanthine co-treated with INS protein] results in increased expression of CEBPA protein] (PMID 28285642)
- butylbenzyl phthalate promotes the reaction [[INS protein co-treated with Dexamethasone co-treated with 1-Methyl-3-isobutylxanthine] results in increased expression of CEBPA mRNA] (PMID 28595985)
- butylparaben promotes the reaction [Dexamethasone results in increased expression of CEBPA mRNA] (PMID 22956630)
- cannabidiolic acid promotes the reaction [[INS protein co-treated with Dexamethasone co-treated with 1-Methyl-3-isobutylxanthine] results in increased expression of CEBPA mRNA] (PMID 30611848)
- Chlorpyrifos promotes the reaction [[Dexamethasone co-treated with 1-Methyl-3-isobutylxanthine co-treated with INS1 protein] results in increased expression of CEBPA mRNA] (PMID 32017950)
- Chlorpyrifos promotes the reaction [[Dexamethasone co-treated with 1-Methyl-3-isobutylxanthine co-treated with INS1 protein] results in increased expression of CEBPA protein] (PMID 32017950)
- CTNNB1 protein promotes the reaction [boric acid inhibits the reaction [[Dexamethasone co-treated with 1-Methyl-3-isobutylxanthine co-treated with INS protein] results in increased expression of CEBPA protein]] (PMID 28285642)
- CTNNB1 protein promotes the reaction [sodium pentaborate inhibits the reaction [[Dexamethasone co-treated with 1-Methyl-3-isobutylxanthine co-treated with INS protein] results in increased expression of CEBPA protein]] (PMID 28285642)
- Curcumin inhibits the reaction [butylbenzyl phthalate promotes the reaction [[INS protein co-treated with Dexamethasone co-treated with 1-Methyl-3-isobutylxanthine] results in increased expression of CEBPA mRNA]] (PMID 28595985)
- Curcumin inhibits the reaction [[INS protein co-treated with Dexamethasone co-treated with 1-Methyl-3-isobutylxanthine] results in increased expression of CEBPA mRNA] (PMID 28595985)
- [Dexamethasone co-treated with 1-Methyl-3-isobutylxanthine co-treated with INS1 protein] results in increased expression of CEBPA mRNA (PMID 32017950, 34302803)
- [Dexamethasone co-treated with 1-Methyl-3-isobutylxanthine co-treated with INS1 protein] results in increased expression of CEBPA protein (PMID 18586010, 32017950)
- [Dexamethasone co-treated with 1-Methyl-3-isobutylxanthine co-treated with INS protein] results in increased expression of CEBPA mRNA (PMID 22298784, 28285642)
- [Dexamethasone co-treated with 1-Methyl-3-isobutylxanthine co-treated with INS protein] results in increased expression of CEBPA protein (PMID 22298784, 28285642)
- [Dexamethasone co-treated with INS1 protein co-treated with 1-Methyl-3-isobutylxanthine co-treated with perfluorooctanoic acid] results in increased expression of CEBPA mRNA (PMID 29094436)
- [Dexamethasone co-treated with INS1 protein] results in increased expression of CEBPA mRNA (PMID 9543393)
- [Dexamethasone co-treated with Rosiglitazone co-treated with 1-Methyl-3-isobutylxanthine co-treated with INS1 protein] results in increased expression of CEBPA mRNA (PMID 16054899)
- Glycyrrhizic Acid inhibits the reaction [[Dexamethasone co-treated with 1-Methyl-3-isobutylxanthine co-treated with INS1 protein] results in increased expression of CEBPA mRNA] (PMID 34302803)
- hispidulin inhibits the reaction [[1-Methyl-3-isobutylxanthine co-treated with Dexamethasone co-treated with INS protein co-treated with Indomethacin] results in increased expression of CEBPA mRNA] (PMID 30055130)
- [INS1 protein co-treated with Dexamethasone co-treated with 1-Methyl-3-isobutylxanthine co-treated with Troglitazone] results in increased expression of CEBPA protein (PMID 26117538)
- [INS1 protein co-treated with Dexamethasone co-treated with 1-Methyl-3-isobutylxanthine] results in increased expression of CEBPA mRNA (PMID 26972250, 30446312)
- [INS1 protein co-treated with Dexamethasone co-treated with 1-Methyl-3-isobutylxanthine] results in increased expression of CEBPA protein (PMID 11101056, 30446312)
- [INS1 protein co-treated with Dexamethasone] results in increased expression of CEBPA mRNA (PMID 11812925)
- [INS protein co-treated with Dexamethasone co-treated with 1-Methyl-3-isobutylxanthine co-treated with Rosiglitazone co-treated with Indomethacin] results in increased expression of CEBPA mRNA (PMID 33412187)
- [INS protein co-treated with Dexamethasone co-treated with 1-Methyl-3-isobutylxanthine co-treated with Rosiglitazone co-treated with Indomethacin] results in increased expression of CEBPA protein (PMID 33412187)
- [INS protein co-treated with Dexamethasone co-treated with 1-Methyl-3-isobutylxanthine] results in increased expression of CEBPA mRNA (PMID 28595985, 30611848, 31009676)
- [INS protein co-treated with Dexamethasone co-treated with 1-Methyl-3-isobutylxanthine] results in increased expression of CEBPA protein (PMID 28242765)
- Ivermectin inhibits the reaction [[1-Methyl-3-isobutylxanthine co-treated with Dexamethasone co-treated with INS1 protein] results in increased expression of CEBPA protein] (PMID 31199990)
- IWR-1 compound inhibits the reaction [Raloxifene Hydrochloride inhibits the reaction [[1-Methyl-3-isobutylxanthine co-treated with Dexamethasone co-treated with INS1 protein] results in increased expression of CEBPA protein]] (PMID 31470850)
- JMJD6 mutant form inhibits the reaction [[INS1 protein co-treated with Dexamethasone co-treated with 1-Methyl-3-isobutylxanthine co-treated with Troglitazone] results in increased expression of CEBPA protein] (PMID 26117538)
- (+)-JQ1 compound inhibits the reaction [[INS1 protein co-treated with Dexamethasone co-treated with 1-Methyl-3-isobutylxanthine co-treated with Troglitazone] results in increased expression of CEBPA protein] (PMID 26117538)
- (+)-JQ1 compound inhibits the reaction [[INS1 protein co-treated with Dexamethasone co-treated with 1-Methyl-3-isobutylxanthine] results in increased expression of CEBPA mRNA] (PMID 26972250)
- (+)-JQ1 compound inhibits the reaction [Rosiglitazone promotes the reaction [[INS1 protein co-treated with Dexamethasone co-treated with 1-Methyl-3-isobutylxanthine] results in increased expression of CEBPA mRNA]] (PMID 26972250)
- [Palmitic Acid co-treated with 1-Methyl-3-isobutylxanthine co-treated with Dexamethasone co-treated with INS1 protein] results in decreased expression of CEBPA mRNA (PMID 34968464)
- Palmitic Acid promotes the reaction [[sodium arsenite co-treated with 1-Methyl-3-isobutylxanthine co-treated with Dexamethasone co-treated with INS1 protein] results in decreased expression of CEBPA mRNA] (PMID 34968464)
- pentagalloylglucose inhibits the reaction [[1-Methyl-3-isobutylxanthine co-treated with Dexamethasone co-treated with INS protein] results in increased expression of CEBPA mRNA] (PMID 30721698)
- pentagalloylglucose inhibits the reaction [[1-Methyl-3-isobutylxanthine co-treated with Dexamethasone co-treated with INS protein] results in increased expression of CEBPA protein] (PMID 30721698)
- Quercetin inhibits the reaction [[Dexamethasone co-treated with 1-Methyl-3-isobutylxanthine co-treated with INS1 protein] results in increased expression of CEBPA protein] (PMID 18586010)
- Raloxifene Hydrochloride inhibits the reaction [[1-Methyl-3-isobutylxanthine co-treated with Dexamethasone co-treated with INS1 protein] results in increased expression of CEBPA protein] (PMID 31470850)
- Rifampin inhibits the reaction [[INS protein co-treated with Dexamethasone co-treated with 1-Methyl-3-isobutylxanthine co-treated with Rosiglitazone co-treated with Indomethacin] results in increased expression of CEBPA mRNA] (PMID 33412187)
- Rifampin inhibits the reaction [[INS protein co-treated with Dexamethasone co-treated with 1-Methyl-3-isobutylxanthine co-treated with Rosiglitazone co-treated with Indomethacin] results in increased expression of CEBPA protein] (PMID 33412187)
- Ritonavir inhibits the reaction [[INS1 protein co-treated with 1-Methyl-3-isobutylxanthine co-treated with Dexamethasone] results in increased expression of CEBPA protein] (PMID 11101056)
- Rosiglitazone promotes the reaction [[Dexamethasone co-treated with INS1 protein co-treated with 1-Methyl-3-isobutylxanthine] results in increased expression of CEBPA mRNA] (PMID 29094436)
- Rosiglitazone promotes the reaction [[INS1 protein co-treated with Dexamethasone co-treated with 1-Methyl-3-isobutylxanthine] results in increased expression of CEBPA mRNA] (PMID 26972250)
- Rosiglitazone promotes the reaction [[INS protein co-treated with Dexamethasone co-treated with 1-Methyl-3-isobutylxanthine] results in increased expression of CEBPA mRNA] (PMID 28595985, 30611848)
- rotenoisin A inhibits the reaction [[INS1 protein co-treated with Dexamethasone co-treated with 1-Methyl-3-isobutylxanthine] results in increased expression of CEBPA mRNA] (PMID 30446312)
- rotenoisin A inhibits the reaction [[INS1 protein co-treated with Dexamethasone co-treated with 1-Methyl-3-isobutylxanthine] results in increased expression of CEBPA protein] (PMID 30446312)
- Silybin inhibits the reaction [[1-Methyl-3-isobutylxanthine co-treated with Dexamethasone co-treated with INS1 protein] results in increased expression of CEBPA protein] (PMID 25559859)
- [sodium arsenite co-treated with 1-Methyl-3-isobutylxanthine co-treated with Dexamethasone co-treated with INS1 protein] results in decreased expression of CEBPA mRNA (PMID 34968464)
- sodium arsenite inhibits the reaction [[INS1 protein co-treated with Dexamethasone] results in increased expression of CEBPA mRNA] (PMID 11812925)
- sodium arsenite promotes the reaction [[Palmitic Acid co-treated with 1-Methyl-3-isobutylxanthine co-treated with Dexamethasone co-treated with INS1 protein] results in decreased expression of CEBPA mRNA] (PMID 34968464)
- sodium pentaborate inhibits the reaction [[Dexamethasone co-treated with 1-Methyl-3-isobutylxanthine co-treated with INS protein] results in increased expression of CEBPA mRNA] (PMID 28285642)
- sodium pentaborate inhibits the reaction [[Dexamethasone co-treated with 1-Methyl-3-isobutylxanthine co-treated with INS protein] results in increased expression of CEBPA protein] (PMID 28285642)
- [Tetrachlorodibenzodioxin co-treated with EGF protein] inhibits the reaction [[Dexamethasone co-treated with Rosiglitazone co-treated with 1-Methyl-3-isobutylxanthine co-treated with INS1 protein] results in increased expression of CEBPA mRNA] (PMID 16054899)
- Tetrachlorodibenzodioxin inhibits the reaction [[Dexamethasone co-treated with Rosiglitazone co-treated with 1-Methyl-3-isobutylxanthine co-treated with INS1 protein] results in increased expression of CEBPA mRNA] (PMID 16054899)
- 14-deoxy-11,12-didehydroandrographolide inhibits the reaction [[1-Methyl-3-isobutylxanthine co-treated with Dexamethasone co-treated with INS1 protein] promotes the reaction [CREB1 protein binds to CEBPB promoter]] (PMID 30248417)
- 14-deoxy-11,12-didehydroandrographolide inhibits the reaction [[1-Methyl-3-isobutylxanthine co-treated with Dexamethasone co-treated with INS1 protein] results in increased expression of CEBPB mRNA] (PMID 30248417)
- 14-deoxy-11,12-didehydroandrographolide inhibits the reaction [[1-Methyl-3-isobutylxanthine co-treated with Dexamethasone co-treated with INS1 protein] results in increased phosphorylation of CEBPB protein] (PMID 30248417)
- [1-Methyl-3-isobutylxanthine co-treated with Dexamethasone co-treated with INS1 protein] affects the expression of CEBPB mRNA (PMID 27475717)
- [1-Methyl-3-isobutylxanthine co-treated with Dexamethasone co-treated with INS1 protein] promotes the reaction [CREB1 protein binds to CEBPB promoter] (PMID 30248417)
- [1-Methyl-3-isobutylxanthine co-treated with Dexamethasone co-treated with INS1 protein] results in increased expression of and results in increased phosphorylation of CEBPB protein (PMID 27475717, 30248417)
- [1-Methyl-3-isobutylxanthine co-treated with Dexamethasone co-treated with INS1 protein] results in increased expression of CEBPB mRNA (PMID 30248417)
- [1-Methyl-3-isobutylxanthine co-treated with Dexamethasone co-treated with INS1 protein] results in increased phosphorylation of CEBPB protein (PMID 30409764)
- 2,2',4,4',5-brominated diphenyl ether promotes the reaction [[Dexamethasone co-treated with 1-Methyl-3-isobutylxanthine co-treated with INS protein] results in increased expression of CEBPB mRNA] (PMID 30903904)
- 2-(2-amino-3-methoxyphenyl)-4H-1-benzopyran-4-one inhibits the reaction [[Dexamethasone co-treated with 1-Methyl-3-isobutylxanthine co-treated with INS1 protein] results in increased expression of CEBPB mRNA] (PMID 34302803)
- 3,3',4,5'-tetrahydroxystilbene inhibits the reaction [[Dexamethasone co-treated with 1-Methyl-3-isobutylxanthine co-treated with INS protein] results in increased expression of CEBPB mRNA] (PMID 22298784)
- 5,7-dihydroxy-2-methyl-8-(4-(3-hydroxy-1-methyl)-piperidinyl)-4H-1-benzopyran-4-one inhibits the reaction [[INS1 protein co-treated with 1-Methyl-3-isobutylxanthine co-treated with Dexamethasone] results in increased expression of CEBPB protein] (PMID 24646949)
- Acrylamide promotes the reaction [[1-Methyl-3-isobutylxanthine co-treated with Dexamethasone co-treated with INS1 protein] results in increased phosphorylation of CEBPB protein] (PMID 30409764)
- andrographolide affects the reaction [[1-Methyl-3-isobutylxanthine co-treated with Dexamethasone co-treated with INS1 protein] affects the expression of CEBPB mRNA] (PMID 27475717)
- andrographolide inhibits the reaction [[1-Methyl-3-isobutylxanthine co-treated with Dexamethasone co-treated with INS1 protein] results in increased expression of and results in increased phosphorylation of CEBPB protein] (PMID 27475717)
- boric acid inhibits the reaction [[Dexamethasone co-treated with 1-Methyl-3-isobutylxanthine co-treated with INS protein] results in increased expression of CEBPB mRNA] (PMID 28285642)
- [Dexamethasone co-treated with 1-Methyl-3-isobutylxanthine co-treated with INS1 protein] results in increased expression of CEBPB mRNA (PMID 34302803)
- [Dexamethasone co-treated with 1-Methyl-3-isobutylxanthine co-treated with INS protein] results in increased expression of CEBPB mRNA (PMID 22298784, 28031460, 28285642)
- [Dexamethasone co-treated with Rosiglitazone co-treated with 1-Methyl-3-isobutylxanthine co-treated with INS1 protein] results in increased expression of CEBPB mRNA (PMID 16054899)
- dorsomorphin inhibits the reaction [rotenoisin A inhibits the reaction [[INS1 protein co-treated with Dexamethasone co-treated with 1-Methyl-3-isobutylxanthine] results in increased expression of CEBPB protein]] (PMID 30446312)
- Glycyrrhizic Acid inhibits the reaction [[Dexamethasone co-treated with 1-Methyl-3-isobutylxanthine co-treated with INS1 protein] results in increased expression of CEBPB mRNA] (PMID 34302803)
- [INS1 protein co-treated with 1-Methyl-3-isobutylxanthine co-treated with Dexamethasone] results in increased expression of CEBPB protein (PMID 24646949)
- [INS1 protein co-treated with Dexamethasone co-treated with 1-Methyl-3-isobutylxanthine] results in increased expression of CEBPB mRNA (PMID 30446312)
- [INS protein co-treated with Dexamethasone co-treated with 1-Methyl-3-isobutylxanthine co-treated with Rosiglitazone co-treated with Indomethacin] results in increased expression of CEBPB mRNA (PMID 33412187)
- [INS protein co-treated with Dexamethasone co-treated with 1-Methyl-3-isobutylxanthine co-treated with Rosiglitazone co-treated with Indomethacin] results in increased expression of CEBPB protein (PMID 33412187)
- ITGB1 protein promotes the reaction [ST6GAL1 protein inhibits the reaction [[Dexamethasone co-treated with 1-Methyl-3-isobutylxanthine co-treated with INS protein] results in increased expression of CEBPB mRNA]] (PMID 28031460)
- Rifampin inhibits the reaction [[INS protein co-treated with Dexamethasone co-treated with 1-Methyl-3-isobutylxanthine co-treated with Rosiglitazone co-treated with Indomethacin] results in increased expression of CEBPB mRNA] (PMID 33412187)
- Rifampin inhibits the reaction [[INS protein co-treated with Dexamethasone co-treated with 1-Methyl-3-isobutylxanthine co-treated with Rosiglitazone co-treated with Indomethacin] results in increased expression of CEBPB protein] (PMID 33412187)
- rotenoisin A inhibits the reaction [[INS1 protein co-treated with Dexamethasone co-treated with 1-Methyl-3-isobutylxanthine] results in increased expression of CEBPB mRNA] (PMID 30446312)
- rotenoisin A inhibits the reaction [[INS1 protein co-treated with Dexamethasone co-treated with 1-Methyl-3-isobutylxanthine] results in increased expression of CEBPB protein] (PMID 30446312)
- sodium pentaborate inhibits the reaction [[Dexamethasone co-treated with 1-Methyl-3-isobutylxanthine co-treated with INS protein] results in increased expression of CEBPB mRNA] (PMID 28285642)
- ST6GAL1 protein inhibits the reaction [[Dexamethasone co-treated with 1-Methyl-3-isobutylxanthine co-treated with INS protein] results in increased expression of CEBPB mRNA] (PMID 28031460)
- 2-(2-amino-3-methoxyphenyl)-4H-1-benzopyran-4-one inhibits the reaction [[Dexamethasone co-treated with 1-Methyl-3-isobutylxanthine co-treated with INS1 protein] results in increased expression of CEBPD mRNA] (PMID 34302803)
- [Dexamethasone co-treated with 1-Methyl-3-isobutylxanthine co-treated with INS1 protein] results in increased expression of CEBPD mRNA (PMID 34302803)
- [Dexamethasone co-treated with 1-Methyl-3-isobutylxanthine co-treated with INS protein] results in increased expression of CEBPD mRNA (PMID 30903904)
- [Dexamethasone co-treated with Rosiglitazone co-treated with 1-Methyl-3-isobutylxanthine co-treated with INS1 protein] results in increased expression of CEBPD mRNA (PMID 16054899)
- Glycyrrhizic Acid inhibits the reaction [[Dexamethasone co-treated with 1-Methyl-3-isobutylxanthine co-treated with INS1 protein] results in increased expression of CEBPD mRNA] (PMID 34302803)
- [INS protein co-treated with Dexamethasone co-treated with 1-Methyl-3-isobutylxanthine co-treated with Rosiglitazone co-treated with Indomethacin] results in increased expression of CEBPD mRNA (PMID 33412187)
- [INS protein co-treated with Dexamethasone co-treated with 1-Methyl-3-isobutylxanthine co-treated with Rosiglitazone co-treated with Indomethacin] results in increased expression of CEBPD protein (PMID 33412187)
- Rifampin inhibits the reaction [[INS protein co-treated with Dexamethasone co-treated with 1-Methyl-3-isobutylxanthine co-treated with Rosiglitazone co-treated with Indomethacin] results in increased expression of CEBPD mRNA] (PMID 33412187)
- [Dexamethasone co-treated with Rosiglitazone co-treated with 1-Methyl-3-isobutylxanthine co-treated with INS1 protein] results in increased expression of CELF2 mRNA (PMID 16054899)
- [Tetrachlorodibenzodioxin co-treated with EGF protein] inhibits the reaction [[Dexamethasone co-treated with Rosiglitazone co-treated with 1-Methyl-3-isobutylxanthine co-treated with INS1 protein] results in increased expression of CELF2 mRNA] (PMID 16054899)
- Tetrachlorodibenzodioxin inhibits the reaction [[Dexamethasone co-treated with Rosiglitazone co-treated with 1-Methyl-3-isobutylxanthine co-treated with INS1 protein] results in increased expression of CELF2 mRNA] (PMID 16054899)
- [1-Methyl-3-isobutylxanthine co-treated with Dexamethasone co-treated with INS protein] results in increased expression of CES1D mRNA (PMID 24848799)
- [1-Methyl-3-isobutylxanthine co-treated with Dexamethasone co-treated with INS1 protein] results in increased expression of CFD mRNA (PMID 23428407)
- [INS1 protein co-treated with Dexamethasone co-treated with 1-Methyl-3-isobutylxanthine] results in increased expression of CFD mRNA (PMID 26972250)
- (+)-JQ1 compound inhibits the reaction [[INS1 protein co-treated with Dexamethasone co-treated with 1-Methyl-3-isobutylxanthine] results in increased expression of CFD mRNA] (PMID 26972250)
- Dexamethasone inhibits the reaction [Ovalbumin results in decreased expression of CHRM4 mRNA] (PMID 37004399)
- [1-Methyl-3-isobutylxanthine co-treated with Dexamethasone co-treated with INS protein] results in increased expression of CIDEA mRNA (PMID 24848799)
- [licarin A affects the susceptibility to [INS protein co-treated with 1-Methyl-3-isobutylxanthine co-treated with Dexamethasone]] which results in increased expression of CIDEA mRNA (PMID 29288687)
- [mangiferin co-treated with 1-Methyl-3-isobutylxanthine co-treated with Dexamethasone co-treated with INS1 protein] results in increased expression of CIDEA mRNA (PMID 32417366)
- [Roscovitine co-treated with Dexamethasone co-treated with 1-Methyl-3-isobutylxanthine co-treated with INS1 protein] results in increased expression of CIDEA mRNA (PMID 34323617)
- [Rosiglitazone affects the susceptibility to [INS protein co-treated with 1-Methyl-3-isobutylxanthine co-treated with Dexamethasone]] which results in increased expression of CIDEA mRNA (PMID 29288687)
- [Rosiglitazone co-treated with 1-Methyl-3-isobutylxanthine co-treated with Dexamethasone co-treated with INS1 protein] results in increased expression of CIDEA mRNA (PMID 32417366)
- [Rosiglitazone co-treated with Dexamethasone co-treated with 1-Methyl-3-isobutylxanthine co-treated with INS1 protein] results in increased expression of CIDEA mRNA (PMID 34323617)
- [15-deoxy-delta(12,14)-prostaglandin J2 co-treated with Dexamethasone co-treated with 1-Methyl-3-isobutylxanthine co-treated with INS1 protein] results in increased expression of CIDEC mRNA (PMID 34323617)
- [quinoxyfen co-treated with Dexamethasone co-treated with 1-Methyl-3-isobutylxanthine co-treated with INS1 protein] results in increased expression of CIDEC mRNA (PMID 34323617)
- [Rosiglitazone co-treated with 1-Methyl-3-isobutylxanthine co-treated with Dexamethasone co-treated with INS1 protein] results in increased expression of CIDEC mRNA (PMID 23086663)
- [Rosiglitazone co-treated with Dexamethasone co-treated with 1-Methyl-3-isobutylxanthine co-treated with INS1 protein] results in increased expression of CIDEC mRNA (PMID 34323617)
- [tetrabromobisphenol A co-treated with Dexamethasone co-treated with 1-Methyl-3-isobutylxanthine co-treated with INS1 protein] results in increased expression of CIDEC mRNA (PMID 34323617)
- [triflumizol co-treated with 1-Methyl-3-isobutylxanthine co-treated with Dexamethasone co-treated with INS1 protein] results in increased expression of CIDEC mRNA (PMID 23086663)
- [triphenyl phosphate co-treated with Dexamethasone co-treated with 1-Methyl-3-isobutylxanthine co-treated with INS1 protein] results in increased expression of CIDEC mRNA (PMID 34323617)
- [Ascorbic Acid co-treated with beta-glycerophosphoric acid co-treated with Dexamethasone] results in increased expression of CITED1 mRNA (PMID 28189605)
- cadmium sulfate inhibits the reaction [[Ascorbic Acid co-treated with beta-glycerophosphoric acid co-treated with Dexamethasone] results in increased expression of CITED1 mRNA] (PMID 28189605)
- CITED2 protein inhibits the reaction [Dexamethasone results in increased expression of FBXO32 mRNA] (PMID 19032942)
- CITED2 protein inhibits the reaction [Dexamethasone results in increased expression of TRIM63 mRNA] (PMID 19032942)
- [Zinc co-treated with Nickel co-treated with Cobalt co-treated with 1-Methyl-3-isobutylxanthine co-treated with Dexamethasone co-treated with INS1 protein] results in increased expression of CKLF mRNA (PMID 23503329)
- [Dexamethasone co-treated with IGF1 protein] results in decreased expression of CKM protein (PMID 22936724)
- Dexamethasone promotes the reaction [IGF1 protein results in increased expression of CKM mRNA] (PMID 22936724)
- Dexamethasone inhibits the reaction [lipopolysaccharide, Escherichia coli O111 B4 results in increased expression of CLDN1 protein] (PMID 38729284)
- Dexamethasone inhibits the reaction [lipopolysaccharide, Escherichia coli O111 B4 results in decreased expression of CLDN3 protein] (PMID 38729284)
- [Dexamethasone co-treated with Rosiglitazone co-treated with 1-Methyl-3-isobutylxanthine co-treated with INS1 protein] results in decreased expression of CLEC3B mRNA (PMID 16054899)
- EGF protein inhibits the reaction [[Dexamethasone co-treated with Rosiglitazone co-treated with 1-Methyl-3-isobutylxanthine co-treated with INS1 protein] results in decreased expression of CLEC3B mRNA] (PMID 16054899)
- Tetrachlorodibenzodioxin inhibits the reaction [[Dexamethasone co-treated with Rosiglitazone co-treated with 1-Methyl-3-isobutylxanthine co-treated with INS1 protein] results in decreased expression of CLEC3B mRNA] (PMID 16054899)
- [1-Methyl-3-isobutylxanthine co-treated with Dexamethasone co-treated with INS protein] results in increased expression of CLSTN3 mRNA (PMID 24848799)
- [Dexamethasone co-treated with Rosiglitazone co-treated with 1-Methyl-3-isobutylxanthine co-treated with INS1 protein] results in decreased expression of CNN2 mRNA (PMID 16054899)
- [Dexamethasone co-treated with Rosiglitazone co-treated with 1-Methyl-3-isobutylxanthine co-treated with INS1 protein] results in decreased expression of COL11A1 mRNA (PMID 16054899)
- 4-(4-fluorophenyl)-2-(4-hydroxyphenyl)-5-(4-pyridyl)imidazole inhibits the reaction [[[Dexamethasone co-treated with beta-glycerophosphoric acid co-treated with Ascorbic Acid] co-treated with fasudil] results in increased expression of COL1A1 mRNA] (PMID 31935364)
- [[Dexamethasone co-treated with beta-glycerophosphoric acid co-treated with Ascorbic Acid] co-treated with fasudil] results in increased expression of COL1A1 mRNA (PMID 31935364)
- Dexamethasone inhibits the reaction [Bleomycin results in increased expression of COL1A1 mRNA] (PMID 28300665)
- Dexamethasone inhibits the reaction [Bleomycin results in increased expression of COL1A1 protein] (PMID 28300665)
- Dexamethasone inhibits the reaction [[Ovalbumin co-treated with Particulate Matter] results in increased expression of COL1A1 mRNA] (PMID 35335934)
- [INS1 protein co-treated with Dexamethasone co-treated with 1-Methyl-3-isobutylxanthine] inhibits the reaction [TGFB1 protein results in increased expression of COL1A1 protein] (PMID 27396813)
- Dexamethasone affects the reaction [[Freund's Adjuvant co-treated with COL2A1 protein] affects the activity of GSR protein] (PMID 17299831)
- Dexamethasone inhibits the reaction [[Freund's Adjuvant co-treated with COL2A1 protein] results in increased expression of IL1B protein] (PMID 17299831)
- Dexamethasone inhibits the reaction [[Freund's Adjuvant co-treated with COL2A1 protein] results in increased expression of IL6 protein] (PMID 17299831)
- Dexamethasone inhibits the reaction [[Ovalbumin co-treated with Particulate Matter] results in increased expression of COL3A1 mRNA] (PMID 35335934)
- [Dexamethasone co-treated with Rosiglitazone co-treated with 1-Methyl-3-isobutylxanthine co-treated with INS1 protein] results in increased expression of COL4A1 mRNA (PMID 16054899)
- [Dexamethasone co-treated with Rosiglitazone co-treated with 1-Methyl-3-isobutylxanthine co-treated with INS1 protein] results in increased expression of COL6A3 mRNA (PMID 16054899)
- Tetrachlorodibenzodioxin inhibits the reaction [[Dexamethasone co-treated with Rosiglitazone co-treated with 1-Methyl-3-isobutylxanthine co-treated with INS1 protein] results in increased expression of COL6A3 mRNA] (PMID 16054899)
- [licarin A affects the susceptibility to [INS protein co-treated with 1-Methyl-3-isobutylxanthine co-treated with Dexamethasone]] which results in increased expression of COX2 mRNA (PMID 29288687)
- [Rosiglitazone co-treated with 1-Methyl-3-isobutylxanthine co-treated with Dexamethasone co-treated with INS1 protein] results in increased expression of COX7A mRNA (PMID 32417366)
- [1-Methyl-3-isobutylxanthine co-treated with Dexamethasone co-treated with INS protein] results in increased expression of COX7A1 mRNA (PMID 24848799)
- [licarin A affects the susceptibility to [INS protein co-treated with 1-Methyl-3-isobutylxanthine co-treated with Dexamethasone]] which results in increased expression of COX7A1 mRNA (PMID 29288687)
- Dexamethasone inhibits the reaction [Lipopolysaccharides results in decreased expression of COX7B2 mRNA] (PMID 22185406)
- [1-Methyl-3-isobutylxanthine co-treated with Dexamethasone co-treated with INS protein] results in increased expression of COX8B mRNA (PMID 24848799)
- [licarin A affects the susceptibility to [INS protein co-treated with 1-Methyl-3-isobutylxanthine co-treated with Dexamethasone]] which results in increased expression of COX8B mRNA (PMID 29288687)
- [Dexamethasone co-treated with Rosiglitazone co-treated with 1-Methyl-3-isobutylxanthine co-treated with INS1 protein] results in decreased expression of CP mRNA (PMID 16054899)
- [Tetrachlorodibenzodioxin co-treated with EGF protein] inhibits the reaction [[Dexamethasone co-treated with Rosiglitazone co-treated with 1-Methyl-3-isobutylxanthine co-treated with INS1 protein] results in decreased expression of CP mRNA] (PMID 16054899)
